Reaction: (5Z,8Z,11Z,14Z)-eicosatetraenoate + O2 + NADPH = Hydroxylated arachidonic acid + NADP(+) + H2O
Not balanced or not checked.
Compounds:
- (5Z,8Z,11Z,14Z)-eicosatetraenoate (MNXM1107770; chebi:32395), C20H31O2, charge -1, SMILES CCCCC/C=C\C/C=C\C/C=C\C/C=C\CCCC(=O)[O-]
- O2 (MNXM735438; chebi:15379), O2, charge 0, SMILES O=O
- NADPH (MNXM738702; chebi:57783), C21H26N7O17P3, charge -4, SMILES NC(=O)C1=CN([C@@H]2O[C@H](COP(=O)([O-])OP(=O)([O-])OC[C@H]3O[C@@H](N4C=NC5=C4N=CN=C5N)[C@H](OP(=O)([O-])[O-])[C@@H]3O)[C@@H](O)[C@H]2O)C=CC1
- Hydroxylated arachidonic acid (MNXM167959; sabiorkM:26421)
- NADP(+) (MNXM5; chebi:58349), C21H25N7O17P3, charge -3, SMILES NC(=O)C1=CC=C[N+]([C@@H]2O[C@H](COP(=O)([O-])OP(=O)([O-])OC[C@H]3O[C@@H](N4C=NC5=C4N=CN=C5N)[C@H](OP(=O)([O-])[O-])[C@@H]3O)[C@@H](O)[C@H]2O)=C1
- H2O (WATER; mnx:WATER), H2O, charge 0, SMILES [H]O[H]

The same reaction in each source database:
- SABIO-RK: H+ + NADPH + O2 + Arachidonate = H2O + NADP+ + Hydroxylated arachidonic acid

Names: unspecific monooxygenase
EC numbers: 1.14.14.1 (unspecific monooxygenase)
Source identifiers: SABIO-RK 11340
MetaNetX MNXR130427
